dibutyrylglycerol
Mus musculus, Comparative Toxicogenomics Database, MeSH C063304

Interactions in context:
- [dibutyrylglycerol analog co-treated with Fluorescein-5-isothiocyanate] affects the secretion of IL4 protein (PMID 29198882)
